Organism: Pseudarthrobacter chlorophenolicus (strain ATCC 700700 / DSM 12829 / CIP 107037 / JCM 12360 / KCTC 9906 / NCIMB 13794 / A6) (Arthrobacter chlorophenolicus)

Member: Elongation factor P, gene efp (Achl_2007), UniProt B8H8V3
  Location: Cytoplasm
  Function: Involved in peptide bond synthesis. Stimulates efficient translation and peptide-bond synthesis on native or reconstituted 70S ribosomes in vitro. Probably functions indirectly by altering the affinity of the ribosome for aminoacyl-tRNA, thus increasing their reactivity as acceptors for peptidyl transferase.
  Evidence for the pathway: by sequence model

Pathway: polypeptide chain elongation (protein biosynthesis) in Pseudarthrobacter chlorophenolicus (strain ATCC 700700 / DSM 12829 / CIP 107037 / JCM 12360 / KCTC 9906 / NCIMB 13794 / A6) (Arthrobacter chlorophenolicus).
